Pathway figure: Regulatory mechanisms of one-carbon metabolism enzymes
Paper: Regulatory mechanisms of one-carbon metabolism enzymes. Boryana Petrova, et al. J Biol Chem. 2023 Dec;299(12):105457. PMC10758965, F2
Candidate Homo sapiens genes, from OCR of the figure and alias matching: E2F1, FOXM1, YBX1, ATF4, MYC, PHGDH, PSAT1, DHFR, PSPH, TYMS, SHMT2, SHMT1, MTHFR, MTR, MTHFD2L, ALDH1L2, MTHFD1, MTHFD1L

Caption: Pro-oncogenic transcription factors upregulate one-carbon metabolism enzymes. One-carbon metabolism enzymes and the transcription factors that regulate them are split into two main groups: serine synthesis pathway (effector transcription factors are highlighted in orange) and nucleotide synthesis (violet). ATF4, activating transcription factor 4; AMPK, AMP-activated protein kinase; E2F1, 2F transcription factor 1; FOXM1, forkhead box M1; LKB1, liver kinase B1; lincNMR, long intergenic noncoding rna-nucleotide metabolism regulator; mTORC1, mechanistic target of rapamycin complex 1; NF-κB, nuclear factor–kappa B; YBX1, Y-box binding protein 1.c.
